EC 6.3.4.22: tRNAIle2-agmatinylcytidine synthase (BRENDA)
Reaction: ATP + agmatine + [tRNAIle2]-cytidine34 + H2O = [tRNAIle2]-2-agmatinylcytidine34 + AMP + 2 phosphate
Class: Ligases > Forming carbon-nitrogen bonds > Other carbon-nitrogen ligases
Synonyms: AF2259, TiaS, tRNAIle-2-agmatinylcytidine synthetase, tRNAIle-agm2C synthetase, tRNAIle-agmatidine synthetase

Protein:
- tiaS (O28025); Archaeoglobus fulgidus [Ikeuchi 2010, Osawa 2011a, Terasaka 2011, Osawa 2011b]
- tiaS (O59476); Pyrococcus horikoshii [Ikeuchi 2010]

Natural substrates and products:
- ATP + agmatine + [tRNAIle2]-cytidine34 -> [tRNAIle2]-2-agmatinylcytidine34 + ?; Archaeoglobus fulgidus [Ikeuchi 2010]
- ATP + agmatine + [tRNAIle2]-cytidine34 -> [tRNAIle2]-2-agmatinylcytidine34 + AMP + diphosphate (the enzyme catalyzes the essential modification at the anticodon wobble position (position 34) of the AUA-codon of tRNAIle); Archaeoglobus fulgidus [Terasaka 2011]

Substrates and products:
- ATP + agmatine + [tRNAIle2]-cytidine34 -> [tRNAIle2]-2-agmatinylcytidine34 + ?; Pyrococcus horikoshii [Ikeuchi 2010]
- ATP + agmatine + [tRNAIle2]-cytidine34 -> [tRNAIle2]-2-agmatinylcytidine34 + AMP + diphosphate (the precursor form of tRNAIle bearing an unmodified cytidine at the wobble position (C34) is aminoacylated with methionine (Met) and decodes the AUG codon.The Thr18-Cyt34 kinase domain first hydrolyzes ATP into AMP and diphosphate, then phosphorylates the C2 position of cytidine34 with the gamma-phosphate. Next, the amino group of agmatine attacks this position to release the phosphate and form 2-agmatinylcytidine. The Thr18-Cyt34 kinase domain also autophosphorylates the Thr18 of the enzyme, which may be involved in 2-agmatinylcytidine formation. Catalytic efficiency (kcat/Km) with GTP, UTP or CTP as substrate is less than 1% compared to ATP); Archaeoglobus fulgidus [Terasaka 2011]

Metals and ions:
- KCl (optimal concentration: 100 mM); Archaeoglobus fulgidus [Terasaka 2011]
- Mg2+ (optimal concentration: 2-5 mM); Archaeoglobus fulgidus [Terasaka 2011]

Inhibitors (-):
- alpha,beta-methyleneadenosine 5'-triphosphate; Archaeoglobus fulgidus [Terasaka 2011]
- beta,gamma-methyleneadenosine 5'-triphosphate; Archaeoglobus fulgidus [Terasaka 2011]

IC50:
- 0.00037 mM for alpha,beta-methyleneadenosine 5'-triphosphate (pH 8.8, 70°C); Archaeoglobus fulgidus [Terasaka 2011]
- 0.00079 mM for beta,gamma-methyleneadenosine 5'-triphosphate (pH 8.8, 70°C); Archaeoglobus fulgidus [Terasaka 2011]

KM:
- 0.00029 mM for [tRNAIle2]-cytidine34 (pH 8.8, 70°C); Archaeoglobus fulgidus [Terasaka 2011]
- 0.00087 mM for agmatine (pH 8.8, 70°C); Archaeoglobus fulgidus [Terasaka 2011]
- 0.006 mM for ATP (pH 8.8, 70°C); Archaeoglobus fulgidus [Terasaka 2011]

kcat:
- 0.006 s-1 for agmatine (pH 8.8, 70°C); Archaeoglobus fulgidus [Terasaka 2011]
- 0.0062 s-1 for ATP (pH 8.8, 70°C); Archaeoglobus fulgidus [Terasaka 2011]
- 0.0065 s-1 for [tRNAIle2]-cytidine34 (pH 8.8, 70°C); Archaeoglobus fulgidus [Terasaka 2011]

kcat/KM:
- 1 mM-1 s-1 for ATP (pH 8.8, 70°C); Archaeoglobus fulgidus [Terasaka 2011]
- 22.41 mM-1 s-1 for [tRNAIle2]-cytidine34 (pH 8.8, 70°C); Archaeoglobus fulgidus [Terasaka 2011]
- 6.9 mM-1 s-1 for agmatine (pH 8.8, 70°C); Archaeoglobus fulgidus [Terasaka 2011]

Function:
- physiological function (modification at the anticodon wobble position of archaeal tRNAIle2. According to the chemical structure of agm2C, conjugation of an agmatine moiety at the C2 position of cytosine induces a tautomeric conversion with protonation of the N3 position and imino group formation at the C4 position. This modification completely alters the proton donor-acceptor pattern of cytosine in Watson-Click hydrogen bonding to that of uracil, enabling agm2C to base pair with adenine instead of guanine. tRNAIle2 acquires the ability to decode the AUA codon via formation 2-agmatinylcytidine); Archaeoglobus fulgidus, Pyrococcus horikoshii [Ikeuchi 2010]

Post-translational modification:
- phosphoprotein (the Thr18-Cyt34 kinase domain autophosphorylates the Thr18 of the enzyme); Archaeoglobus fulgidus [Terasaka 2011]

Variants:
- C17A (complete loss of activity); Archaeoglobus fulgidus [Terasaka 2011]
- C17S (complete loss of activity); Archaeoglobus fulgidus [Terasaka 2011]
- C210S (complete loss of activity); Archaeoglobus fulgidus [Terasaka 2011]
- C352A/C355A (almost no 2-agmatinylcytidine formation is observed); Archaeoglobus fulgidus [Ikeuchi 2010]
- D11A (complete loss of activity); Archaeoglobus fulgidus [Terasaka 2011]
- D8A (complete loss of activity); Archaeoglobus fulgidus [Terasaka 2011]
- D9A (complete loss of activity); Archaeoglobus fulgidus [Terasaka 2011]
- E159A (complete loss of activity); Archaeoglobus fulgidus [Terasaka 2011]
- F286A (complete loss of activity); Archaeoglobus fulgidus [Terasaka 2011]
- F301A (complete loss of activity); Archaeoglobus fulgidus [Terasaka 2011]
- G218A (mutation reduces activity); Archaeoglobus fulgidus [Ikeuchi 2010]
- I143A (reduced activity); Archaeoglobus fulgidus [Terasaka 2011]
- I49A (reduced activity); Archaeoglobus fulgidus [Terasaka 2011]
- K52A (complete loss of activity); Archaeoglobus fulgidus [Terasaka 2011]
- N194A (reduced activity); Archaeoglobus fulgidus [Terasaka 2011]
- N56A (complete loss of activity); Archaeoglobus fulgidus [Terasaka 2011]
- R140/G141A (mutation completely abolishes activity); Archaeoglobus fulgidus [Ikeuchi 2010]
- R164A (mutation reduces activity); Archaeoglobus fulgidus [Ikeuchi 2010]
- R217A (complete loss of activity); Archaeoglobus fulgidus [Terasaka 2011]
- R217A (mutation reduces activity); Archaeoglobus fulgidus [Ikeuchi 2010]
- R369A (complete loss of activity); Archaeoglobus fulgidus [Terasaka 2011]
- R44A (complete loss of activity); Archaeoglobus fulgidus [Terasaka 2011]
- R54A (complete loss of activity); Archaeoglobus fulgidus [Terasaka 2011]
- T18A (complete loss of activity); Archaeoglobus fulgidus [Terasaka 2011]
- T18D (complete loss of activity); Archaeoglobus fulgidus [Terasaka 2011]
- T248A/D249A (mutation reduces activity); Archaeoglobus fulgidus [Ikeuchi 2010]
- T53A (complete loss of activity); Archaeoglobus fulgidus [Terasaka 2011]
- Y163A (mutation reduces activity); Archaeoglobus fulgidus [Ikeuchi 2010]

pH optimum:
- 8.8 (assay at); Archaeoglobus fulgidus [Terasaka 2011]

Temperature optimum:
- 70 °C (assay at); Archaeoglobus fulgidus [Terasaka 2011]

Crystal structure:
- crystal structures of the enzyme-tRNAIle complexed with ATP, or with alpha,beta-methyleneadenosine 5'-triphosphate and agmatine; Archaeoglobus fulgidus [Osawa 2011b]
- the enzyme is cocrystallized with both tRNAIle2 and ATP by the vapour-diffusion method. The crystals of the TiaStRNAIle2ATP complex diffract to 2.9 A resolution. The crystals belong to the hexagonal space group P3(2)21, with unit-cell parameters a = b = 131.1, c = 86.6 A; Archaeoglobus fulgidus [Osawa 2011a]

Cloning:
- expression in Escherichia coli; Archaeoglobus fulgidus [Ikeuchi 2010, Osawa 2011b]
- overexpressed in Escherichia coli; Archaeoglobus fulgidus [Osawa 2011a]

Names used:
- AF2259; Archaeoglobus fulgidus, Pyrococcus horikoshii [Ikeuchi 2010]
- TiaS; Archaeoglobus fulgidus, Pyrococcus horikoshii [Ikeuchi 2010, Osawa 2011a, Terasaka 2011, Osawa 2011b]
- tRNAIle-2-agmatinylcytidine synthetase; Archaeoglobus fulgidus, Pyrococcus horikoshii [Ikeuchi 2010]
- tRNAIle-agm2C synthetase; Archaeoglobus fulgidus, Pyrococcus horikoshii [Ikeuchi 2010, Osawa 2011a, Terasaka 2011, Osawa 2011b]
- tRNAIle-agmatidine synthetase; Archaeoglobus fulgidus, Pyrococcus horikoshii [Ikeuchi 2010]

References:
[Ikeuchi 2010] Ikeuchi, Y.; Kimura, S.; Numata, T.; Nakamura, D.; Yokogawa, T.; Ogata, T.; Wada, T.; Suzuki, T.; Suzuki, T. Agmatine-conjugated cytidine in a tRNA anticodon is essential for AUA decoding in archaea (2010), Nat. Chem. Biol., 6, 277-282.
[Osawa 2011a] Osawa, T.; Inanaga, H.; Kimura, S.; Terasaka, N.; Suzuki, T.; Numata, T. Crystallization and preliminary X-ray diffraction analysis of an archaeal tRNA-modification enzyme, TiaS, complexed with tRNA(Ile2) and ATP (2011), Acta Crystallogr. Sect. F, 67, 1414-1416.
[Terasaka 2011] Terasaka, N.; Kimura, S.; Osawa, T.; Numata, T.; Suzuki, T. Biogenesis of 2-agmatinylcytidine catalyzed by the dual protein and RNA kinase TiaS (2011), Nat. Struct. Mol. Biol., 18, 1268-1274.
[Osawa 2011b] Osawa, T.; Kimura, S.; Terasaka, N.; Inanaga, H.; Suzuki, T.; Numata, T. Structural basis of tRNA agmatinylation essential for AUA codon decoding (2011), Nat. Struct. Mol. Biol., 18, 1275-1280.